Organism: Yersinia pestis bv. Antiqua (strain Antiqua)

Sub-pathway: L-asparagine from L-aspartate (ammonia route)
Step 1 of 1: Aspartate--ammonia ligase, gene asnA (YPA_0003), UniProt Q1CC50, EC 6.3.1.1
  L-aspartate + NH4(+) + ATP = L-asparagine + AMP + diphosphate + H(+) [RHEA:11372]
  Location: Cytoplasm
  Evidence for the pathway: by sequence model

Pathway: L-asparagine biosynthesis (amino-acid biosynthesis) in Yersinia pestis bv. Antiqua (strain Antiqua).
